Tiapride Hydrochloride
organism not stated, Comparative Toxicogenomics Database, MeSH D063325

Interactions in context:
- Tiapride Hydrochloride binds to and results in decreased activity of DRD2 protein (PMID 8241609)
